Pathway figure: Potential of FGF-2 in Craniofacial Bone Tissue Engineering: A Review
Paper: The Potential of FGF-2 in Craniofacial Bone Tissue Engineering: A Review. Anita Novais, et al. Cells. 2021 Apr;10(4):932. PMC8073160, F1
Automatic matches of the figure's words to Homo sapiens gene names (unchecked): MSC, SOST, PTH, TNF

Caption: Bone remodeling regulation can be paracrine or endocrine. Several factors participate in paracrine regulation including cytokines (IL-1, IL-6, TNF-alpha, IL-4 and interferon-gamma), PGE2, VEGF, and hypoxia, as well as bone cells. There are three main cell types involved: osteoblasts, osteocytes and osteoclasts. Osteoblasts, which differentiate from mesenchymal progenitors thanks to certain proteins (Runx2, Osx and Wnt) and FGF signaling pathways, are responsible for bone formation. They can also become osteocytes able to regulate osteoblastogenesis through production of inhibitors (DKK-1 and SOST), that inhibit Wnt signaling. Lastly, osteoclasts, involved in bone resorption are activated through RANK-RANKL-OPG signaling pathway cross-talk. Whenever there is a need for bone resorption, osteoblasts and osteocytes express RANKL on their surface, and this then binds to RANK in osteoclast precursors, activating their differentiation. OPG is then secreted to stop bone resorption binding to RANKL blocking the possibility of RANK-RANKL binding and preventing bone resorption. Once activated, mature osteoclasts bind to the bone matrix, becoming polarized. Their cytoskeleton organizes into actin rings forming the sealing zone, which provides an isolated acidic microenvironment, to dissolve minerals and digest the selected bone matrix thanks to the ruffle border (RB). After resorption, the osteoclasts endocytose the degraded collagen fragments, and the calcium and phosphate released are then transported through the cell and liberated at the functional secretory domain before being released into the bloodstream. Bone formation and resorption are also influenced by endocrine regulation. Various factors may be involved, for example, PTH, 1,25(OH) Vitamin D, calcitonin and thyroid hormone.
